Deaminase

Functional roles, each with the reactions it catalyses.

Cytosine deaminase (EC 3.5.4.1)
  H2O + H+ + Cytosine => NH3 + Uracil (rxn00717)
  H2O + H+ + 5-Methylcytosine => NH3 + Thymine (rxn01025)
Cytidine deaminase (EC 3.5.4.5)
  H2O + H+ + Cytidine => NH3 + Uridine (rxn01368)
  H2O + H+ + Deoxycytidine => NH3 + Deoxyuridine (rxn01800)

Class: Experimental Subsystems